Caption: Reappraisal of the amyloid cascade hypothesis into a circular model. In this new model, dysfunction of the FA pathway at synapses could be the basis of a vicious cycle with multiple entry points linking AD hallmarks to synapse dysregulation, synapse loss, and subsequent cognitive decline
Paper: The new genetic landscape of Alzheimer’s disease: from amyloid cascade to genetically driven synaptic failure hypothesis?. Pierre Dourlen, et al. Acta Neuropathol. 2019;138(2):221-236. PMC6660578, F5
Pathway figure: Reappraisal of the amyloid cascade hypothesis into a circular model
